EC 1.1.1.47: glucose 1-dehydrogenase [NAD(P)+] (BRENDA) (part 8 of 8)
Reaction: D-glucose + NAD(P)+ = D-glucono-1,5-lactone + NAD(P)H + H+

Application (continued):
- synthesis (co-immobilization of ketoreductase (KRED) and glucose dehydrogenase (GDH) on highly cross-linked agarose (sepharose) via affnity interaction between His-tagged enzymes (six histidine residues on the N-terminus of the protein) and agarose matrix charged with nickel (Ni2+ ions). Immobilized enzymes are applied in a set of biotransformation reactions in repeated batch flow-reactor mode. Immobilization reduces the requirement for cofactor (NADP+) and allows the use of higher substrate concentration in comparison with free enzymes); Priestia megaterium [Plz 2020]
- synthesis (glucose dehydrogenase is a general tool for driving nicotinamide (NAD(P)H) regeneration in synthetic biochemistry. Coupled with a Candida glabrata carbonyl reductase, the mutant glucose dehydrogenase Q252L/E170K/S100P/K166R/V72I/K137R is successfully used for the asymmetric reduction of deactivating ethyl 2-oxo-4-phenylbutyrate with total turnover number of 1800 for the nicotinamide cofactor, thus making it attractive for commercial application); Priestia megaterium [Qian 2020]
- synthesis (production of recombinant glucose 1-dehydrogenase in Escherichia coli, optimization of culture and induction conditions. Glucose 1-dehydrogenase is used to regenerate NADPH in vivo and in vitro and coupled with a NADPH-dependent bioreduction for efficient synthesis of ethyl (R)-4-chloro-3-hydroxybutanoate from ethyl-4-chloro-3-oxobutanoate); Priestia megaterium [Xu 2007]
- synthesis (production of tert-butyl (3R,5S)-6-chloro-3,5-dihydroxyhexanoate, an important chiral intermediate for the synthesis of rosuvastatin, using carbonyl reductase coupled with glucose dehydrogenase. A recombinant Escherichia coli strain harboring carbonyl reductase R9M and glucose dehydrogenase is constructed with high carbonyl reduction activity and cofactor regeneration efficiency. The recombinant Escherichia coli cells are applied for the efficient production of tert-butyl (3R,5S)-6-chloro-3,5-dihydroxyhexanoate with a substrate conversion of 98.8%, a yield of 95.6% and an enantiomeric excess of more than 99.0% under 350 g/l of tert-butyl (S)-6-chloro-5-hydroxy-3-oxohexanoate after 12 h reaction. A substrate fed-batch strategy is further employed to increase the substrate concentration to 400 g/l resulting in an enhanced product yield to 98.5% after 12 h reaction in a 1 l bioreactor. Meanwhile, the space-time yield is 1182.3 g/l*day); Exiguobacterium sibiricum [Zhang 2020]
- synthesis (usage as NADP+ cofactor regenerator for enzymatic synthesis of chiral compounds such as ethyl-(S)-4-chloro-3-hydroxybutanoate and ethyl 4-chloro-3-oxobutanoate); Priestia megaterium [Baik 2003]
- synthesis enzyme can be used for gluconic acid production in low water systems; Haloferax mediterranei [Pire 2004]

Names used:
- enzyme belongs to the family of short-chain dehydrogenases/reductases; Bacillus subtilis, Priestia megaterium, Bacillus licheniformis [Baik 2003]
- alkali-resistant glucose 1-dehydrogenase; Lysinibacillus sphaericus [Ding 2010]
- beta-D-glucose:NAD(P)+ 1-oxido-reductase; Priestia megaterium [Maurer 1987]
- BmGlcDH-III; Priestia megaterium [Nishioka 2012]
- BmGlcDH-IV; Priestia megaterium [Nishioka 2012]
- bzgdh; Bacillus sp. (in: Bacteria) [Ding 2017]
- EC 1.1.5.2 (related); Enterobacter asburiae [Sharma 2005]
- GDH; Priestia megaterium, Haloferax mediterranei, Burkholderia cepacia, Sulfurisphaera tokodaii, Bacillus subtilis, Enterobacter asburiae, Saccharolobus solfataricus, Lysinibacillus sphaericus, Thermoplasma acidophilum, Bacillus thuringiensis serovar kurstaki, Bacillus sp. (in: Bacteria) [Kataoka 1998, Pire 2004, Inose 2003, Ohshima 2003, Yun 2005, Sharma 2005, Milburn 2006, Ding 2010, Park 2010, Yu 2016, Gao 2016, Ding 2013, Lu 2014, Hyun 2016, Qian 2020, Ding 2017]
- gdh-2; Saccharolobus solfataricus [Haferkamp 2011a]
- GDHB; Bacillus thuringiensis serovar kurstaki [Hyun 2016]
- GlcDH; Priestia megaterium, Bacillus subtilis, Bacillus licheniformis [Yamamoto 2001, Baik 2003, Yamamoto 2000, Baik 2005, Heilmann 1988]
- GlcDH-I (isozyme is unstable throughout pH range 4-10); Priestia megaterium [Mitamura 1989]
- GlcDH-II (isozyme is stable in the alkaline pH region); Priestia megaterium [Mitamura 1989]
- GlcDH-IWG3 (isozyme is stable in the acidic pH region); Priestia megaterium [Mitamura 1989]
- glucose 1-dehydrogenase; Lysinibacillus sphaericus, Thermoplasma acidophilum, Bacillus subtilis [Ding 2010, Yu 2016, Gao 2016, Ding 2013]
- glucose 1-dehydrogenase 3; Saccharolobus solfataricus [Haferkamp 2011b]
- glucose 1-dehydrogenase B; Bacillus thuringiensis serovar kurstaki [Hyun 2016]
- glucose 1-dehydrogenase III; Priestia megaterium [Nishioka 2012]
- glucose 1-dehydrogenase IV; Priestia megaterium [Nishioka 2012]
- glucose dehydrogenase; Priestia megaterium, Bacillus subtilis, Bacillus licheniformis, Haloferax mediterranei, Burkholderia cepacia, Saccharolobus solfataricus, Sulfurisphaera tokodaii, Enterobacter asburiae, Bacillus amyloliquefaciens [Yamamoto 2001, Baik 2003, Pire 2004, Inose 2003, Lamble 2003, Ohshima 2003, Theodossis 2005, Yun 2005, Sharma 2005, Milburn 2006, Ulmer 1983, Froeschle 1984, Pal 1987, Mitamura 1989, Pongtharangkul 2015]
- glucose1-dehydrogenase; Lysinibacillus sphaericus [Yang 2013]
- GluDH; Bacillus amyloliquefaciens [Pongtharangkul 2015]
- hexose-6-phosphate dehydrogenase; Mus musculus, Homo sapiens, Rattus norvegicus, Oryctolagus cuniculus [Senesi 2010, Alcina 2010, Gomez-Sanchez 2009, Rogoff 2010]
- LsGDH; Lysinibacillus sphaericus [Ding 2010]
- NAD(P)-dependent glucose 1-dehydrogenase; Lysinibacillus sphaericus, Bacillus sp. (in: Bacteria) [Ding 2013, Lu 2014, Ding 2017]
- NAD(P)-dependent glucose dehydrogenase; Thermoplasma acidophilum [Liu 2019]
- NAD(P)-dependent glucose-1-dehydrogenase; Sulfurisphaera tokodaii [Ohshima 2003]
- NAD-GDH; Gluconacetobacter diazotrophicus [Luna 2006]
- nicotinamide adenine dinucleotide (NAD)-linked glucose dehydrogenase; Gluconacetobacter diazotrophicus [Luna 2006]
- SsGDH; Saccharolobus solfataricus [Theodossis 2005]
- SSO3204; Saccharolobus solfataricus [Haferkamp 2011a, Haferkamp 2011b]

Organic Solvent Stability:
- cyclohexane enzyme is solubilized in reverse micelles of hexadecyltrimethylammonium bromide in cyclohexane with n-butanol as cosurfactant and retaines activity and catalytic properties in the organic medium; Haloferax mediterranei [Pire 2004]
- n-Butanol enzyme is solubilized in reverse micelles of hexadecyltrimethylammonium bromide in cyclohexane with n-butanol as cosurfactant and retaines activity and catalytic properties in the organic medium; Haloferax mediterranei [Pire 2004]

pH Optimum:
- 8.8 assay at; Haloferax mediterranei [Pire 2004]

References:
[Kataoka 1998] Kataoka, M.; Rohani, L.P.S.; Wada, M.; Kita, K.; Yanase, H.; Urabe, I.; Shimizu, S. Escherichia coli transformant expressing the glucose dehydrogenase gene from Bacillus megaterium as a cofactor regenerator in a chiral alcohol production system (1998), Biosci. Biotechnol. Biochem., 62, 167-169.
[Yamamoto 2001] Yamamoto, K.; Kurisi, G.; Kusunoki, M.; Tabata, S.; Urabe, I.; Osaki, S. Crystal structure of glucose dehydrogenase from Bacillus megaterium IWG3 at 1.7 A resolution (2001), J. Biochem., 129, 303-312.
[Maurer 1987] Maurer, e.; Pfleiderer, G. Reversible pH-induced dissociation of glucose dehydrogenase from Bacillus megaterium. II. Kinetics and mechanism (1987), Z. Naturforsch. C, 42, 907-915.
[Baik 2003] Baik, S.H.; Ide, T.; Yoshida, H.; Kagami, O.; Harayama, S. Significantly enhanced stability of glucose dehydrogenase by directed evolution (2003), Appl. Microbiol. Biotechnol., 61, 329-335.
[Pire 2004] Pire, C.; Marhuenda-Egea, F.C.; Esclapez, J.; Alcaraz, L.; Ferrer, J.; Bonete, M.J. Stability and enzymatic studies of glucose dehydrogenase from the archaeon Haloferax mediterranei in reverse micelles (2004), Biocatal. Biotransform., 22, 17-23.
[Inose 2003] Inose, K.; Fujikawa, M.; Yamazaki, T.; Kojima, K.; Sode, K. Cloning and expression of the gene encoding catalytic subunit of thermostable glucose dehydrogenase from Burkholderia cepacia in Escherichia coli (2003), Biochim. Biophys. Acta, 1645, 133-138.
[Lamble 2003] Lamble, H.J.; Heyer, N.I.; Bull, S.D.; Hough, D.W.; Danson, M.J. Metabolic pathway promiscuity in the archaeon Sulfolobus solfataricus revealed by studies on glucose dehydrogenase and 2-keto-3-deoxygluconate aldolase (2003), J. Biol. Chem., 278, 34066-34072.
[Ohshima 2003] Ohshima, T.; Ito, Y.; Sakuraba, H.; Goda, S.; Kawarabayasi, Y. The Sulfolobus tokodaii gene ST1704 codes highly thermostable glucose dehydrogenase (2003), J. Mol. Catal. B, 23, 281-289.
[Theodossis 2005] Theodossis, A.; Milburn, C.C.; Heyer, N.I.; Lamble, H.J.; Hough, D.W.; Danson, M.J.; Taylor, G.L. Preliminary crystallographic studies of glucose dehydrogenase from the promiscuous Entner-Doudoroff pathway in the hyperthermophilic archaeon Sulfolobus solfataricus (2005), Acta Crystallogr. Sect. F, F61, 112-115.
[Yun 2005] Yun, H.; Choi, H.L.; Fadnavis, N.W.; Kim, B.G. Stereospecific synthesis of (R)-2-hydroxy carboxylic acids using recombinant E. coli BL21 overexpressing YiaE from Escherichia coli K12 and glucose dehydrogenase from Bacillus subtilis (2005), Biotechnol. Prog., 21, 366-371.
[Sharma 2005] Sharma, V.; Kumar, V.; Archana, G.; Kumar, G.N. Substrate specificity of glucose dehydrogenase (GDH) of Enterobacter asburiae PSI3 and rock phosphate solubilization with GDH substrates as C sources (2005), Can. J. Microbiol., 51, 477-482.
[Luna 2006] Luna, M.F.; Bernardelli, C.E.; Galar, M.L.; Boiardi, J.L. Glucose metabolism in batch and continuous cultures of Gluconacetobacter diazotrophicus PAL 3 (2006), Curr. Microbiol., 52, 163-168.
[Milburn 2006] Milburn, C.C.; Lamble, H.J.; Theodossis, A.; Bull, S.D.; Hough, D.W.; Danson, M.J.; Taylor, G.L. The structural basis of substrate promiscuity in glucose dehydrogenase from the hyperthermophilic archaeon Sulfolobus solfataricus (2006), J. Biol. Chem., 281, 14796-14804.
[Yamamoto 2000] Yamamoto, K.; Kusunoki, M.; Urabe, I.; Tabata, S.; Osaki, S. Crystallization and preliminary X-ray analysis of glucose dehydrogenase from Bacillus megaterium IWG3 (2000), Acta Crystallogr. Sect. D, 56, 1443-1445.
[Baik 2005] Baik, S.H.; Michel, F.; Aghajari, N.; Haser, R.; Harayama, S. Cooperative effect of two surface amino acid mutations (Q252L and E170K) in glucose dehydrogenase from Bacillus megaterium IWG3 on stabilization of its oligomeric state (2005), Appl. Environ. Microbiol., 71, 3285-3293.
[Ulmer 1983] Ulmer, W.; Froeschle, M.; Jany, K.D. Evidence for an essential histidine residue in glucose dehydrogenase from Bacillus megaterium and sequence analysis of the peptides labeled with bromoacetyl pyridine (1983), Eur. J. Biochem., 136, 183-194.
[Froeschle 1984] Froeschle, M.; Ulmer, W.; Jany, K.D. Tyrosine modification of glucose dehydrogenase from Bacillus megaterium. Effect of tetranitromethane on the enzyme in the tetrameric and monomeric state (1984), Eur. J. Biochem., 142, 533-540.
[Pal 1987] Pal, G.P.; Jany, K.D.; Saenger, W. Crystallization of and X-ray investigations on glucose dehydrogenase from Bacillus megaterium (1987), Eur. J. Biochem., 167, 123-124.
[Heilmann 1988] Heilmann, H.J.; Maegert, H.J.; Gassen, H.G. Identification and isolation of glucose dehydrogenase genes of Bacillus megaterium M1286 and their expression in Escherichia coli (1988), Eur. J. Biochem., 174, 485-490.
[Mitamura 1989] Mitamura, T.; Urabe, I.; Okada, H. Enzymatic properties of isozymes and variants of glucose dehydrogenase from Bacillus megaterium (1989), Eur. J. Biochem., 186, 389-393.
[Xu 2007] Xu, Z.; Jing, K.; Liu, Y.; Cen, P. High-level expression of recombinant glucose dehydrogenase and its application in NADPH regeneration (2007), J. Ind. Microbiol. Biotechnol., 34, 83-90.
[Senesi 2010] Senesi, S.; Csala, M.; Marcolongo, P.; Fulceri, R.; Mandl, J.; Banhegyi, G.; Benedetti, A. Hexose-6-phosphate dehydrogenase in the endoplasmic reticulum (2010), Biol. Chem., 391, 1-8.
[Ding 2010] Ding, H.T.; Du, Y.Q.; Liu, D.F.; Li, Z.L.; Chen, X.J.; Zhao, Y.H. Cloning and expression in E. coli of an organic solvent-tolerant and alkali-resistant glucose 1-dehydrogenase from Lysinibacillus sphaericus G10 (2010), Biores. Technol., 102, 1528-1536.
[Alcina 2010] Alcina, A.; Ramagopalan, S.V.; Fernandez, O.; Catala-Rabasa, A.; Fedetz, M.; Ndagire, D.; Leyva, L.; Arnal, C.; Delgado, C.; Lucas, M.; Izquierdo, G.; Ebers, G.C.; Matesanz, F. Hexose-6-phosphate dehydrogenase: a new risk gene for multiple sclerosis (2010), Eur. J. Hum. Genet., 18, 618-620.
[Gomez-Sanchez 2009] Gomez-Sanchez, E.P.; Gomez-Sanchez, M.T.; de Rodriguez, A.F.; Romero, D.G.; Warden, M.P.; Plonczynski, M.W.; Gomez-Sanchez, C.E. Immunohistochemical demonstration of the mineralocorticoid receptor, 11beta-hydroxysteroid dehydrogenase-1 and -2, and hexose-6-phosphate dehydrogenase in rat ovary (2009), J. Histochem. Cytochem., 57, 633-641.
[Rogoff 2010] Rogoff, D.; Black, K.; McMillan, D.R.; White, P.C. Contribution of hexose-6-phosphate dehydrogenase to NADPH content and redox environment in the endoplasmic reticulum (2010), Redox Rep., 15, 64-70.
[Haferkamp 2011a] Haferkamp, P.; Kutschki, S.; Treichel, J.; Hemeda, H.; Sewczyk, K.; Hoffmann, D.; Zaparty, M.; Siebers, B. An additional glucose dehydrogenase from Sulfolobus solfataricus: fine-tuning of sugar degradation? (2011), Biochem. Soc. Trans., 39, 77-81.
[Yang 2013] Yang, Y.; Wei, B.; Zhao, Y.; Wang, J. Construction of an integrated enzyme system consisting azoreductase and glucose 1-dehydrogenase for dye removal (2013), Biores. Technol., 130, 517-521.
[Nishioka 2012] Nishioka, T.; Yasutake, Y.; Nishiya, Y.; Tamura, T. Structure-guided mutagenesis for the improvement of substrate specificity of Bacillus megaterium glucose 1-dehydrogenase IV (2012), FEBS J., 279, 3264-3275.
[Park 2010] Park, H.J.; Jung, J.; Choi, H.; Uhm, K.N.; Kim, H.K. Enantioselective bioconversion using Escherichia coli cells expressing Saccharomyces cerevisiae reductase and Bacillus subtilis glucose dehydrogenase (2010), J. Microbiol. Biotechnol., 20, 1300-6.
[Haferkamp 2011b] Haferkamp, P. Biochemical studies of enzymes involved in glycolysis of the thermoacidophilic crenarchaeon Sulfolobus solfataricus (2011), PH. D. Thesis Universität Duisburg-Essen, 2011, 0000.
[Pongtharangkul 2015] Pongtharangkul, T.; Chuekitkumchorn, P.; Suwanampa, N.; Payongsri, P.; Honda, K.; Panbangred, W. Kinetic properties and stability of glucose dehydrogenase from Bacillus amyloliquefaciens SB5 and its potential for cofactor regeneration (2015), AMB Express, 5, 68.
[Yu 2016] Yu, T.; Li, J.; Zhu, L.; Hu, D.; Deng, C.; Cai, Y.; Wu, M. Reduction of m-chlorophenacyl chloride coupled with regeneration of NADPH by recombinant Escherichia coli cells co-expressing both carbonyl reductase and glucose 1-dehydrogenase (2016), Ann. Microbiol., 66, 343-350.
[Gao 2016] Gao, F.; Ding, H.; Xu, X.; Zhao, Y. A self-sufficient system for removal of synthetic dye by coupling of spore-displayed triphenylmethane reductase and glucose 1-dehydrogenase (2016), Environ. Sci. Pollut. Res. Int., 23, 21319-21326.
[Ding 2013] Ding, H.; Gao, F.; Liu, D.; Li, Z.; Xu, X.; Wu, M.; Zhao, Y. Significant improvement of thermal stability of glucose 1-dehydrogenase by introducing disulfide bonds at the tetramer interface (2013), Enzyme Microb. Technol., 53, 365-372.
[Lu 2014] Lu, L.; Yang, Y.; Lin, H.; Gao, F.; Zhao, Y. Construction, expression and characterization of fusion enzyme containing azoreductase and glucose 1-dehydrogenase for dye removal (2014), Int. Biodeter. Biodegrad., 87, 81-86.
[Hyun 2016] Hyun, J.; Abigail, M.; Choo, J.W.; Ryu, J.; Kim, H.K. Effects of N-/C-terminal extra tags on the optimal reaction conditions, activity, and quaternary structure of Bacillus thuringiensis glucose 1-dehydrogenase (2016), J. Microbiol. Biotechnol., 26, 1708-1716.
[Zhang 2020] Zhang, X.; Zheng, L.; Wu, D.; Zhou, R.; Liu, Z.; Zheng, Y. Production of tert-butyl (3R,5S)-6-chloro-3,5-dihydroxyhexanoate using carbonyl reductase coupled with glucose dehydrogenase with high space-time yield (2020), Biotechnol. Prog., 36, e2900 .
[Liu 2019] Liu, X.; Du, X.; Feng, J.; Wu, M.; Lin, J.; Guan, J.; Wang, T.; Zhang, Z. Co-immobilization of short-chain dehydrogenase/reductase and glucose dehydrogenase for the efficient production of (±)-ethyl mandelate (2019), Catal. Lett., 149, 1710-1720 .
[Qian 2020] Qian, W.; Ou, L.; Li, C.; Pan, J.; Xu, J.; Chen, Q.; Zheng, G. Evolution of glucose dehydrogenase for cofactor regeneration in bioredox processes with denaturing agents (2020), ChemBioChem, 21, 2680-2688 .
[Plz 2020] Plz, M.; Petrovicova, T.; Rebros, M. Semi-continuous flow biocatalysis with affinity co-immobilized ketoreductase and glucose dehydrogenase (2020), Molecules, 25, 4278 .
[Ding 2017] Ding, H.; Gao, F.; Yu, Y.; Chen, B. Biochemical and computational insights on a novel acid-resistant and thermal-stable glucose 1-dehydrogenase (2017), Int. J. Mol. Sci., 18, 1198 .